MNXR114704: protein O-mannose beta-1,4-N-acetylglucosaminyltransferase

Reaction: UDP + G13087 = UDP-N-acetyl-D-glucosamine + G13027
Not balanced or not checked.
EC numbers: 2.4.1.312 (protein O-mannose beta-1,4-N-acetylglucosaminyltransferase)

The same reaction in each source database:
- KEGG R11407: UDP-N-acetyl-D-glucosamine + G13027 <=> UDP + G13087
